MNXR155984: Dolichyl-diphosphooligosaccharide:protein-L-asparagineoligopolysaccharidotransferase

Reaction: N,N-Diacetylchitobiosyl diphosphodolichol PP-Dol11(-a1)GlcNAc(4-b1)GlcNAc (MNXM1092691) + Protein asparagine (MNXM145923) = Dolichol(11subunits)diphosphate (MNXM1092912) + (alpha-D-Glucosyl)3-(alpha-D-mannosyl)8-beta-D-mannosyl-diacetylchitobiosyl-L-asparagine (protein) (MNXM6013)
Not balanced or not checked.
Compounds:
- N,N-Diacetylchitobiosyl diphosphodolichol PP-Dol11(-a1)GlcNAc(4-b1)GlcNAc (MNXM1092691; biggM:chito2pdol_L_dolp11)
- Protein asparagine (MNXM145923; keggC:C03021), C5H7N3O3*2, charge 0, SMILES [*]NC(=O)[C@H](CC(N)=O)NC([*])=O
- Dolichol(11subunits)diphosphate (MNXM1092912; biggM:doldp11)
- (alpha-D-Glucosyl)3-(alpha-D-mannosyl)8-beta-D-mannosyl-diacetylchitobiosyl-L-asparagine (protein) (MNXM6013; biggM:g3m8masn)

The same reaction in each source database:
- BiGG DOLASNT11 (Dolichyl-diphosphooligosaccharide:protein-L-asparagineoligopolysaccharidotransferase): H+ + (alpha-D-Glucosyl)3-(alpha-D-mannosyl)8-beta-D-mannosyl-diacetylchitobiosyl-L-asparagine (protein) + Dolichol(11subunits)diphosphate = Asn  X  Ser FSLASH Thr l + N,N-Diacetylchitobiosyl diphosphodolichol PP-Dol11(-a1)GlcNAc(4-b1)GlcNAc
